Left side:
- 1-octadecanoyl-2-(5Z,8Z,11Z,14Z)-eicosatetraenoyl-sn-glycero-3-phosphoethanolamine [1-stearoyl-2-arachidonoyl-sn-glycero-3-phosphoethanolamine zwitterion]: CHEBI:78268; formula C43H78NO8P, charge 0; SMILES CCCCC/C=C\C/C=C\C/C=C\C/C=C\CCCC(=O)O[C@H](COC(=O)CCCCCCCCCCCCCCCCC)COP(=O)([O-])OCC[NH3+]
- 1-hexadecanoyl-sn-glycero-3-phosphocholine: CHEBI:72998; formula C24H50NO7P, charge 0; SMILES CCCCCCCCCCCCCCCC(=O)OC[C@@H](O)COP(=O)([O-])OCC[N+](C)(C)C
Right side:
- 1-octadecanoyl-sn-glycero-3-phosphoethanolamine [1-stearoyl-sn-glycero-3-phosphoethanolamine zwitterion]: CHEBI:75036; formula C23H48NO7P, charge 0; SMILES CCCCCCCCCCCCCCCCCC(=O)OC[C@@H](O)COP(=O)([O-])OCC[NH3+]
- 1-hexadecanoyl-2-(5Z,8Z,11Z,14Z-eicosatetraenoyl)-sn-glycero-3-phosphocholine [1-palmitoyl-2-arachidonoyl-sn-glycero-3-phosphocholine]: CHEBI:73003; formula C44H80NO8P, charge 0; SMILES CCCCC/C=C\C/C=C\C/C=C\C/C=C\CCCC(=O)O[C@H](COC(=O)CCCCCCCCCCCCCCC)COP(=O)([O-])OCC[N+](C)(C)C
Reaction SMILES (left to right): CCCCC/C=C\C/C=C\C/C=C\C/C=C\CCCC(=O)O[C@H](COC(=O)CCCCCCCCCCCCCCCCC)COP(=O)([O-])OCC[NH3+].CCCCCCCCCCCCCCCC(=O)OC[C@@H](O)COP(=O)([O-])OCC[N+](C)(C)C>>CCCCCCCCCCCCCCCCCC(=O)OC[C@@H](O)COP(=O)([O-])OCC[NH3+].CCCCC/C=C\C/C=C\C/C=C\C/C=C\CCCC(=O)O[C@H](COC(=O)CCCCCCCCCCCCCCC)COP(=O)([O-])OCC[N+](C)(C)C
Status: approved, chemically balanced.

Enzymes curated in Swiss-Prot (2 proteins, 2 organisms):
- Homo sapiens (Human): PLA2G4C, Cytosolic phospholipase A2 gamma (Q9UP65; physiological direction left-to-right; experimental; PMID:19501189)
- Mus musculus (Mouse): Pla2g4c, Cytosolic phospholipase A2 gamma (Q64GA5; physiological direction left-to-right; by similarity)

Literature: PMID:19501189

These participants make up RHEA:63788: 1-octadecanoyl-2-(5Z,8Z,11Z,14Z)-eicosatetraenoyl-sn-glycero-3-phosphoethanolamine + 1-hexadecanoyl-sn-glycero-3-phosphocholine = 1-octadecanoyl-sn-glycero-3-phosphoethanolamine + 1-hexadecanoyl-2-(5Z,8Z,11Z,14Z-eicosatetraenoyl)-sn-glycero-3-phosphocholine
